MNXR162945: TRNA guanosine34 transglycosylase trnatyr

Reaction: TRNA Tyr preQ1 modified + guanine = 7-aminomethyl-7-carbaguanine + a tRNATyr
Not balanced or not checked.

The same reaction in each source database:
- BiGG TGTASE2 (TRNA guanosine34 transglycosylase trnatyr): Guanine + TRNA Tyr  preQ1 modified = 7-aminomethyl-7-deazaguanine + TRNA(Tyr)
